Mechiasm of lipid accumulation
Research progress in the treatment of lipid metabolism disorder in patients with diabetic kidney disease by the integrated traditional Chinese and Western medicine. Lingli Sheng, et al. Front Endocrinol (Lausanne). 2025;16(NA). PMC12343256, F1

The mechiasm of lipid accumulation. TGs from the diet are decomposed into free fatty acids (FFAs) and glycerol in the cytoplasm. After being stimulated by FFA, the expression of CD36 is upregulated in podocytes, speeding up the transport of CD36 from the cytoplasm to the cell membrane. Fatty acids (FAs) undergo beta oxidation in cells, also called FA oxidation (FAO), then form acetyl-CoA or are stored in the form of lipid droplets (LD), while glycerol directly enters the glycolytic pathway. If too much acetyl-CoA is produced, the tricarboxylic acid cycle (TCA cycle) will overload, provoking the conversion of acetyl-CoA to ketone bodies. if glucose levels are high, excess acetyl-CoA can be transformed into FAs, TG, cholesterol, steroids, and bile salts, a process known as adipogenesis

Candidate Homo sapiens genes, from OCR of the figure and alias matching: CD36, FAS, TG
Candidate Mus musculus genes, from OCR of the figure and alias matching: Cd36, fa, Fas, Tg
